Ierepo2 (MGI:MGI:1932271)
Organism: Mus musculus
Type: Gene Ontology causal activity model

Annotated activities:
- Ierepo2 acts causally upstream of or within cytokine-mediated signaling pathway [direct assay: PMID 10880228]